MUC15: pathway-derived functional interactions
Reactome functional interaction network. Organism: Homo sapiens.

MUC15 is acted on by [catalysis] A4GNT, B3GNT2, B3GNT3, B3GNT4, B3GNT5, B3GNT6, B3GNT7, B3GNT8, B4GALT5, C1GALT1, C1GALT1C1, CHST4, GALNT1, GALNT10, GALNT11, GALNT12, GALNT13, GALNT14, GALNT15, GALNT2, GALNT3, GALNT4, GALNT5, GALNT6, GALNT7, GALNT8, GALNT9, GCNT1, GCNT3, GCNT4, ST3GAL1, ST3GAL2, ST3GAL3, ST3GAL4, ST6GAL1, ST6GALNAC2, ST6GALNAC4.
MUC15 is functionally linked, without direction, to [same complex, shared input] CLEC10A.